Possible Homo sapiens genes, matched automatically to the figure's text: CES1, CES2, UGT1A, ABCB1, APC

Caption: Irinotecan is a prodrug that, after administration, is activated in liver by the hydrolysis reaction catalyzed by carboxylesterases (CES1, CES2) of the microsomal system of hepatocytes, with the release of the more active metabolite SN-38. In cancer cell nuclei, SN-38 acts as inhibitor of the topoisomerase I, a key enzyme in DNA replication. The SN-38/enzyme/DNA complex causes major breaks in the DNA replication fork, with subsequent activation of cancer cells apoptosis. In liver cells, irinotecan and SN-38 may be oxidated by hepatic cytochrome P-450 (CYP 3A4 and 3A5) to form pharmacologically inactive metabolites (NPC, APC). The Uridine diphosphate (UDP) glucuronosyltransferases (UGT) catalyzes the subsequent conjugation reaction of SN-38 with glucuronic acid making its excretion possible through the bile in the intestinal lumen. Adenosine-triphosphate binding cassettes (ABC) transporters (ABCB1/ABCB2) are transmembrane proteins which make possible the absorption of SN-38 from plasma into hepatocytes and hence in interstitial and the excretion of irinotecan and its metabolites by bile into the intestinal lumen. An increased bioavailability of SN-38, i.e. for the reduced efficiency of UGT and CYP 3A4/3A5 reactions, seems to justify the onset of diarrhea and neutropenia as specific side effects of chemotherapy. CES – carboxylesterases; CYP - cytochrome P-450; UGT - uridine diphosphate (UDP) glucuronosyltransferases; ABC - adenosine-triphosphate binding cassettes.
Paper: SNPs in predicting clinical efficacy and toxicity of chemotherapy: walking through the quicksand. Raffaele Palmirotta, et al. Oncotarget. 2018 May 18;9(38):25355-25382. PMC5982750, F4
Pathway figure: SNPs in predicting clinical efficacy and toxicity of chemotherapy: walking through the quicksand
